Reaction: diphosphate (MNXM11) + 4-Methylvaleroyl-CoA (MNXM166443) + AMP (MNXM728294) = ATP (MNXM3) + 4-methylpentanoate (MNXM57849) + CoA (MNXM727276)
Not balanced or not checked.

The same reaction in each source database:
- SABIO-RK: ATP + Coenzyme A + 4-Methylvalerate = Diphosphate + AMP + 4-Methylvaleroyl-CoA

Names: acetate--CoA ligase
EC numbers: 6.2.1.1 (acetate--CoA ligase)
Source identifiers: SABIO-RK 8079
MetaNetX MNXR133674
